A biochemical reaction

[Equation]
L-1-Pyrroline-3-hydroxy-5-carboxylate + NAD+ + 2 H2O <=> L-erythro-4-Hydroxyglutamate + NADH + H+

[Compounds]
  H2O (C00001, H2O)
  NAD+ (C00003, C21H28N7O14P2)
  NADH (C00004, C21H29N7O14P2)
  H+ (C00080, H)
  L-1-Pyrroline-3-hydroxy-5-carboxylate (C04281, C5H7NO3)
  L-erythro-4-Hydroxyglutamate (C05947, C5H9NO5)

[Substrate-product pairs]
  NAD+ / NADH (RC00001)
  L-1-Pyrroline-3-hydroxy-5-carboxylate / L-erythro-4-Hydroxyglutamate (RC00255)

[Pathways]
  Arginine and proline metabolism (map00330)
  Metabolic pathways (map01100)

This reaction is L-1-pyrroline-3-hydroxy-5-carboxylate:NAD+ oxidoreductase.
KEGG reaction R04444

[Enzymes]
  1.5.1.13 Transferred to (EC 1.2.1.88)

[Orthologs]
  1-pyrroline-5-carboxylate dehydrogenase (K00294): human ALDH4A1; budding yeast PUT2; Arabidopsis ALDH12A1
  RHH-type transcriptional regulator, proline utilization regulon repressor / proline dehydrogenase / delta 1-pyrroline-5-carboxylate dehydrogenase (putA, K13821): E. coli putA

[Comment]
  possibly two-step reaction (R04443+R05051)
  NADPH (see R04445)

[Cross-references]
  RHEA: 31158
